A compound

[Properties]
- Formula: C14H14O3
- Exact mass: 230.0943
- Mol weight: 230.2592

Name of this compound: NOPM
KEGG compound C11492
Also called: 2-(2-Naphthoxy)propionic acid methyl ester

[Cross-references]
- PubChem: 13662
- ChEBI: 7441
- NIKKAJI: J490.838D
